Pathway: CMP-3-deoxy-D-manno-octulosonate biosynthesis
Organism: Paraburkholderia phymatum (strain DSM 17167 / CIP 108236 / LMG 21445 / STM815) (Burkholderia phymatum)

Class: Nucleotide-sugar biosynthesis

Sub-pathway: CMP-3-deoxy-D-manno-octulosonate from 3-deoxy-D-manno-octulosonate and CTP
Step 1 of 1: 3-deoxy-manno-octulosonate cytidylyltransferase, gene kdsB (Bphy_0536), UniProt B2JDV2, EC 2.7.7.38
  3-deoxy-alpha-D-manno-oct-2-ulosonate + CTP = CMP-3-deoxy-beta-D-manno-octulosonate + diphosphate [RHEA:23448]
  Location: Cytoplasm
  Function: Activates KDO (a required 8-carbon sugar) for incorporation into bacterial lipopolysaccharide in Gram-negative bacteria.
  Evidence for the pathway: by sequence model
